Reaction: Hyocholic acid-24glucuronide, HCA-24G (MNXM1093094) [side 1] + H(+) (MNXM1) [side 2] + ADP (MNXM40333) [side 2] + phosphate (MNXM9) [side 2] = Hyocholic acid-24glucuronide, HCA-24G (MNXM1093094) [side 2] + ATP (MNXM3) [side 2] + H2O (WATER) [side 2]
Mass and charge balanced. Transport between compartments.
Compounds:
- Hyocholic acid-24glucuronide, HCA-24G (MNXM1093094; biggM:hca24g)
- H(+) (MNXM1; mnx:PROTON), H, charge 1, SMILES [H+]
- ADP (MNXM40333; chebi:456216), C10H12N5O10P2, charge -3, SMILES NC1=NC=NC2=C1N=CN2[C@@H]1O[C@H](COP(=O)([O-])OP(=O)([O-])[O-])[C@@H](O)[C@H]1O
- phosphate (MNXM9; chebi:43474), HO4P, charge -2, SMILES [H]OP(=O)([O-])[O-]
- ATP (MNXM3; chebi:30616), C10H12N5O13P3, charge -4, SMILES NC1=NC=NC2=C1N=CN2[C@@H]1O[C@H](COP(=O)([O-])OP(=O)([O-])OP(=O)([O-])[O-])[C@@H](O)[C@H]1O
- H2O (WATER; mnx:WATER), H2O, charge 0, SMILES [H]O[H]

The same reaction in each source database:
- BiGG: ADP C10H12N5O10P2 [cytosol] + H+ [cytosol] + Phosphate [cytosol] + Hyocholic acid-24glucuronide, HCA-24G [extracellular] = ATP C10H12N5O13P3 [cytosol] + H2O H2O [cytosol] + Hyocholic acid-24glucuronide, HCA-24G [cytosol]

Names: Glucuronidated bile acid excretion (HCA-24G)

Source identifiers: BiGG HCA24Gte
MetaNetX MNXR158097
